A biochemical reaction

Equation
(2S,3S)-2-Acetamido-3-hydroxy-4-aminobutyrate + H2O <=> 4-Amino-L-allothreonine + Acetate

Substrate-product pairs
* (2S,3S)-2-Acetamido-3-hydroxy-4-aminobutyrate / 4-Amino-L-allothreonine (RC00064)

Pathways
* Glycine, serine and threonine metabolism (map00260)
* Microbial metabolism in diverse environments (map01120)

This reaction is (2S,3S)-2-acetamido-3-hydroxy-4-aminobutyrate amidohydrolase.
KEGG reaction R13639

Enzymes
* N2-acetyl-L-2,4-diaminobutanoate deacetylase (EC 3.5.1.125)

Orthologs
* N2-acetyl-L-2,4-diaminobutanoate deacetylase (doeB, K15784)

References
* Mais CN et al. Degradation of the microbial stress protectants and chemical chaperones ectoine  and hydroxyectoine by a bacterial hydrolase-deacetylase complex. J Biol Chem 295:9087-9104 (2020) PMID:32404365
